D-galacturonate-rhamnogalacturonan (cpd26835) in ModelSEED biochemistry

formula C6H8O7R, charge -1; SMILES *O[C@H]1O[C@H](C(=O)[O-])[C@H](O)[C@H](O)[C@H]1O

Synonyms: alpha-D-galacturonate-[rhamnogalacturonan I oligosaccharide]

MetaCyc D-galacturonate-rhamnogalacturonan

Formed in:
- H2O + L-Rhamnose-rhamnogalacturonan <=> beta-L-Rhamnose + D-galacturonate-rhamnogalacturonan (rxn22503, EC 3.2.1.174)
- Delta-GalA-rhamnogalacturonan <=> 2-O-(4-deoxy-beta-L-threo-hex-4-enopyranuronosyl)-alpha-L-rhamnopyranose + D-galacturonate-rhamnogalacturonan (rxn22730, EC 4.2.2.24)
Consumed in:
- H2O + D-galacturonate-rhamnogalacturonan <=> galacturonate + L-Rhamnose-rhamnogalacturonan (rxn22502, EC 3.2.1.173)
- UDP-L-rhamnose + D-galacturonate-rhamnogalacturonan <=> UDP + L-Rhamnose-rhamnogalacturonan (rxn46769, EC 2.4.1.351)